tetrachloroisophthalonitrile
Rattus norvegicus, Comparative Toxicogenomics Database, MeSH C005806

Interactions in context:
- tetrachloroisophthalonitrile binds to and results in increased activity of AHR protein (PMID 14636698)
